A synthetic oscillatory network of transcriptional regulators. (CellML model)

Publication: PMID 10659856

This CellML version of this model is not able to reproduce the results shown in Fig1c of the original publication, as the initial conditions for protein concentrations were not provided. The original published equations were scaled and modified with reference to the same model on the Biomodels database (BIOMD0000000012 - Elowitz2000_Repressilator). Once the model comes to equilibrium (t > 400 minutes,) its output is correct.
The units have been checked in this model and are consistent.
ABSTRACT: Networks of interacting biomolecules carry out many essential functions in living cells, but the 'design principles' underlying the functioning of such intracellular networks remain poorly understood, despite intensive efforts including quantitative analysis of relatively simple systems. Here we present a complementary approach to this problem: the design and construction of a synthetic network to implement a particular function.
We used three transcriptional repressor systems that are not part of any natural biological clock to build an oscillating network, termed the repressilator, in Escherichia coli. The network periodically induces the synthesis of green fluorescent protein as a readout of its state in individual cells. The resulting oscillations, with typical periods of hours, are slower than the cell-division cycle, so the state of the oscillator has to be transmitted from generation to generation. This artificial clock displays noisy behaviour, possibly because of stochastic fluctuations of its components. Such 'rational network design' may lead both to the engineering of new cellular behaviours and to an improved understanding of naturally occurring networks.
The complete original paper reference is cited below:
A synthetic oscillatory network of transcriptional regulators, Michael B. Elowitz and Stanislas Leibler, 2000, Nature: International Weekly Journal of Science, 403, 335-338. PubMed ID: 10659856

Component parameters
  values: n = 2, K_m = 40, efficiency = 20, mRNA_halflife = 2 minute, prot_halflife = 10 minute, tps_repr = 0.0005 first order rate constant sec, tps_active = 0.5 first order rate constant sec
  t_ave = mRNA_halflife / ln(2)
  kd_prot = ln(2) / prot_halflife
  kd_mRNA = ln(2) / mRNA_halflife
  k_tl = efficiency * kd_mRNA
  a_tr = (tps_active - tps_repr) * 60
  a0_tr = tps_repr * 60
  alpha = a_tr * efficiency / (kd_prot * K_m)
  alpha_0 = a0_tr * efficiency / (kd_prot * K_m)
  beta = kd_prot / kd_mRNA
Component M_lacl
  values: M_lacl = 0
  d(M_lacl)/dtime = a0_tr + a_tr * K_m^n / (K_m^n + P_cl^n) - kd_mRNA * M_lacl
Component M_tetR
  values: M_tetR = 15
  d(M_tetR)/dtime = a_tr * K_m^n / (K_m^n + P_lacl^n) + a0_tr - kd_mRNA * M_tetR
Component M_cl
  values: M_cl = 0
  d(M_cl)/dtime = a_tr * K_m^n / (K_m^n + P_tetR^n) + a0_tr - kd_mRNA * M_cl
Component P_lacl
  values: P_lacl = 0
  d(P_lacl)/dtime = k_tl * M_lacl - kd_prot * P_lacl
Component P_tetR
  values: P_tetR = 50
  d(P_tetR)/dtime = k_tl * M_tetR - kd_prot * P_tetR
Component P_cl
  values: P_cl = 0
  d(P_cl)/dtime = k_tl * M_cl - kd_prot * P_cl